Organism: Bacteroides fragilis (strain YCH46)

Sub-pathway: L-valine from pyruvate
Step 3 of 4: Dihydroxy-acid dehydratase, gene ilvD (BF3763), UniProt Q64PS6, EC 4.2.1.9
  (2R)-2,3-dihydroxy-3-methylbutanoate => 3-methyl-2-oxobutanoate + H2O [RHEA:24809]
  (2R,3R)-2,3-dihydroxy-3-methylpentanoate => (S)-3-methyl-2-oxopentanoate + H2O [RHEA:27694]
  Cofactors: [2Fe-2S] cluster, Mg(2+)
  Function: Functions in the biosynthesis of branched-chain amino acids. Catalyzes the dehydration of (2R,3R)-2,3-dihydroxy-3-methylpentanoate (2,3-dihydroxy-3-methylvalerate) into 2-oxo-3-methylpentanoate (2-oxo-3-methylvalerate) and of (2R)-2,3-dihydroxy-3-methylbutanoate (2,3-dihydroxyisovalerate) into 2-oxo-3-methylbutanoate (2-oxoisovalerate), the penultimate precursor to L-isoleucine and L-valine, respectively.
  Evidence for the pathway: by sequence model

Pathway: L-valine biosynthesis (amino-acid biosynthesis) in Bacteroides fragilis (strain YCH46).
